Organism: Homo sapiens

Regulation collected from pathway and interaction resources:
- PDPN (Podoplanin) acts on [this gene product] [DIP, HINT, connectomeDB2020; PMID 25458834, 29853539]
- CUL5+ELOB+ELOC+RNF7 complex inhibits [this gene product] [SIGNOR; PMID 19785988]
- RACK1 (Small ribosomal subunit protein RACK1) inhibits [this gene product] [SIGNOR; PMID 19785988]
- Binding partners, no direction known: NINL [HPRD, SPIKE; PMID 16189514]

Intercellular roles and location: cell surface, cell surface ligand, extracellular, intracellular, ligand, plasma membrane transmembrane, receptor, transmembrane, transmembrane predicted

Target: CLEC1B
Identifier: Q9P126
Protein name: C-type lectin domain family 1 member B